pprB regulon
Pseudomonas aeruginosa PAO1, Abasy Atlas

Regulator gene: PA4296, two-component response regulator PprB

Activated targets (21):
- PA4652, hypothetical protein: strong evidence
- PA4653, hypothetical protein: strong evidence
- PA4650, hypothetical protein: strong evidence
- PA4651, pili assembly chaperone: strong evidence
- rcpA (PA4304), protein RcpA: strong evidence
- rcpC (PA4305), RcpC protein: strong evidence
- PA1875, hypothetical protein: strong evidence
- PA1874, hypothetical protein: strong evidence
- PA4294, hypothetical protein: strong evidence
- PA1876, ABC transporter ATP-binding protein/permease: strong evidence
- tadG (PA4297), protein TadG: strong evidence
- PA4299, protein TadD: strong evidence
- tadA (PA4302), hypothetical protein: strong evidence
- tadC (PA4300), protein TadC: strong evidence
- tadB (PA4301), protein TadB: strong evidence
- PA1877, secretion protein: strong evidence
- PA4649, hypothetical protein: strong evidence
- PA4648, hypothetical protein: strong evidence
- PA4298, hypothetical protein: strong evidence
- flp (PA4306), type IVb pilin Flp: strong evidence
- pprA (PA4293), two-component sensor PprA: strong evidence

Repressed targets (1):
- pprB (PA4296), two-component response regulator, PprB: strong evidence
